Lipoprotein biosynthesis (N-acyl transfer) in Gillisella ampelina (strain ATCC BAA-846 / DSM 112012 / S4) (Agrobacterium vitis)

Class: Protein modification

Member: Apolipoprotein N-acyltransferase, gene lnt (Avi_0442), UniProt B9JZJ6, EC 2.3.1.269
  N-terminal S-1,2-diacyl-sn-glyceryl-L-cysteinyl-[lipoprotein] + a glycerophospholipid = N-acyl-S-1,2-diacyl-sn-glyceryl-L-cysteinyl-[lipoprotein] + a 2-acyl-sn-glycero-3-phospholipid + H(+) [RHEA:48228]
  Location: Cell inner membrane; Multi-pass membrane protein
  Evidence for the pathway: by sequence model
